MNXR184134: reaction in the MetaNetX namespace

Reaction: diphosphate (MNXM11) + H(+) (MNXM1) + AMP (MNXM728294) + N5-2,4-diaminobutanoate-N1-citryl-N3-dec-2-enoyl-N3-hydroxy-1,3-diaminopropane (MNXM818908) = ATP (MNXM3) + N1-citryl-N3-dec-2-enoyl-N3-hydroxy-1,3-diaminopropane (MNXM818907) + L-2,4-diaminobutanoate (MNXM840)
Mass and charge balanced.
EC numbers: 6.3.2

The same reaction in each source database:
- MetaCyc RXN-19511: L-2,4-diaminobutanoate + N1-citryl-N3-dec-2-enoyl-N3-hydroxy-1,3-diaminopropane + ATP => N5-2,4-diaminobutanoate-N1-citryl-N3-dec-2-enoyl-N3-hydroxy-1,3-diaminopropane + AMP + diphosphate + H+
- ModelSEED rxn41590: ATP + L-2,4-Diaminobutyrate + N1-citryl-N3-dec-2-enoyl-N3-hydroxy-1,3-diaminopropane = PPi + AMP + 2 H+ + N5-2,4-diaminobutanoate-N1-citryl-N3-dec-2-enoyl-N3-hydroxy-1,3-diaminopropane
